Reactions of EC class 2.7.11 outside named pathways (BKMS-react) (part 4 of 4)

- polo kinase (EC 2.7.11.21): ATP + Hice1 subunit of Augmin complex = ADP + phosphorylated Hice1 subunit of Augmin complex
   note: natural substrates, protein
   ids: BRENDA BS427381
- non-specific serine/threonine protein kinase (EC 2.7.11.1): ATP + AMP-activated protein kinase alpha1 = ADP + phospho-AMP-activated protein kinase
   note: natural substrates
   ids: BRENDA BS436315
- non-specific serine/threonine protein kinase (EC 2.7.11.1): ATP + granulocyte macrophage colony stimulating factor receptor = ADP + phospho-granulocyte macrophage colony stimulating factor receptor
   note: natural substrates
   ids: BRENDA BS436332
- non-specific serine/threonine protein kinase (EC 2.7.11.1): ATP + interleukin 3 = ADP + phospho-interleukin-3
   note: natural substrates
   ids: BRENDA BS436342
- beta-adrenergic-receptor kinase (EC 2.7.11.15): ATP + [beta2-adrenergic receptor] = ADP + phospho-[beta2-adrenergic receptor]
   note: natural substrates
   ids: BRENDA BS436394
- beta-adrenergic-receptor kinase (EC 2.7.11.15): ATP + [delta opioid receptor] = ADP + phospho-[delta opioid receptor]
   note: natural substrates, generic
   ids: BRENDA BS436397
- beta-adrenergic-receptor kinase (EC 2.7.11.15): ATP + [neurotensin receptor] = ADP + phospho-[neurotensin receptor]
   note: natural substrates
   ids: BRENDA BS436401
- rhodopsin kinase (EC 2.7.11.14): ATP + rhodopsin TM5 = ADP + phosphorhodopsin TM5
   note: natural substrates
   ids: BRENDA BS436370
- cAMP-dependent protein kinase (EC 2.7.11.11): ATP + AID protein = ADP + phosphorylated AID protein
   note: natural substrates
   ids: BRENDA BS436312
- cAMP-dependent protein kinase (EC 2.7.11.11): ATP + alpha7 nicotinic acetylcholine receptor = ADP + phosphorylated alpha7 nicotinic acetylcholine receptor
   note: natural substrates
   ids: BRENDA BS436314
- non-specific serine/threonine protein kinase (EC 2.7.11.1): ATP + ataxin-3 protein = ADP + phosphorylated ataxin-3 protein
   note: natural substrates
   ids: BRENDA BS436316
- cAMP-dependent protein kinase (EC 2.7.11.11): ATP + c-Myc protein = ADP + phosphorylated c-Myc protein
   note: natural substrates
   ids: BRENDA BS436318
- cAMP-dependent protein kinase (EC 2.7.11.11): ATP + calpain 2 = ADP + phosphorylated calpain 2
   note: natural substrates
   ids: BRENDA BS436319
- protein kinase C (EC 2.7.11.13): ATP + casein kinase 1delta = ADP + phosphorylated casein kinase 1delta
   note: natural substrates
   ids: BRENDA BS436320
- cAMP-dependent protein kinase (EC 2.7.11.11): ATP + CaV1.2 protein = ADP + phosphorylated CaV1.2 protein
   note: natural substrates
   ids: BRENDA BS436321
- cAMP-dependent protein kinase (EC 2.7.11.11): ATP + CFTR protein = ADP + phosphorylated CFTR protein
   note: natural substrates
   ids: BRENDA BS436322
- cAMP-dependent protein kinase (EC 2.7.11.11); cGMP-dependent protein kinase (EC 2.7.11.12): ATP + CREb protein = ADP + phosphorylated CREb protein
   note: natural substrates
   ids: BRENDA BS436325
- protein kinase C (EC 2.7.11.13); Ca2+/calmodulin-dependent protein kinase (EC 2.7.11.17): ATP + CREB1 protein = ADP + phosphorylated CREB1 protein
   note: natural substrates
   ids: BRENDA BS437108
- non-specific serine/threonine protein kinase (EC 2.7.11.1): ATP + Crem protein = ADP + phosphorylated Crem protein
   note: natural substrates
   ids: BRENDA BS436326
- protein kinase C (EC 2.7.11.13): ATP + CTP:phosphoethanolamine cytidylyltransferase = ADP + phosphorylated CTP:phosphoethanolamine cytidylyltransferase
   note: natural substrates
   ids: BRENDA BS436327
- non-specific serine/threonine protein kinase (EC 2.7.11.1): ATP + = ADP + phosphorylated DNA-recombinase RecA
   note: natural substrates, generic
   ids: BRENDA BS436410
- cyclin-dependent kinase (EC 2.7.11.22): ATP + Gcn4 protein = ADP + phosphorylated Gcn4 protein
   note: natural substrates
   ids: BRENDA BS436330
- cyclin-dependent kinase (EC 2.7.11.22): ATP + Glc8 protein = ADP + phosphorylated Glc8 protein
   note: natural substrates
   ids: BRENDA BS436331
- cAMP-dependent protein kinase (EC 2.7.11.11): ATP + GRK2 protein = ADP + phosphorylated GRK2 protein
   note: natural substrates
   ids: BRENDA BS436333
- cAMP-dependent protein kinase (EC 2.7.11.11): ATP + GSK3 protein = ADP + phosphorylated GSK3 protein
   note: natural substrates
   ids: BRENDA BS436334
- cyclin-dependent kinase (EC 2.7.11.22): ATP + Gsy2 protein = ADP + phosphorylated Gsy2 protein
   note: natural substrates
   ids: BRENDA BS436335
- cGMP-dependent protein kinase (EC 2.7.11.12): ATP + HER2 protein = ADP + phosphorylated HER2 protein
   note: natural substrates
   ids: BRENDA BS436336
- cAMP-dependent protein kinase (EC 2.7.11.11): ATP + HSL protein = ADP + phosphorylated HSL protein
   note: natural substrates
   ids: BRENDA BS436337
- protein kinase C (EC 2.7.11.13): ATP + hyperpolarization-activated cyclic nucleotide-gated channel 1 protein = ADP + phosphorylated hyperpolarization-activated cyclic nucleotide-gated channel 1 protein
   note: natural substrates
   ids: BRENDA BS436339
- non-specific serine/threonine protein kinase (EC 2.7.11.1): ATP + ICAP-1alpha protein = ADP + phosphorylated ICAP-1alpha protein
   note: natural substrates, generic
   ids: BRENDA BS436340
- non-specific serine/threonine protein kinase (EC 2.7.11.1): ATP + IKKalpha protein = ADP + phosphorylated IKKalpha protein
   note: natural substrates, generic
   ids: BRENDA BS436341
- non-specific serine/threonine protein kinase (EC 2.7.11.1): ATP + KbpA protein = ADP + phosphorylated KbpA protein
   note: natural substrates, generic
   ids: BRENDA BS436343
- cAMP-dependent protein kinase (EC 2.7.11.11): ATP + KCNN2 protein = ADP + phosphorylated KCNN2 protein
   note: natural substrates
   ids: BRENDA BS436344
- non-specific serine/threonine protein kinase (EC 2.7.11.1): ATP + light-harvesting complex II = ADP + phosphorylated light-harvesting complex II
   note: natural substrates
   ids: BRENDA BS436345
- cAMP-dependent protein kinase (EC 2.7.11.11): ATP + MOS1 protein = ADP + phosphorylated MOS1 protein
   note: natural substrates
   ids: BRENDA BS436348
- cAMP-dependent protein kinase (EC 2.7.11.11): ATP + NFAT2 protein = ADP + phosphorylated NFAT2 protein
   note: natural substrates
   ids: BRENDA BS436351
- non-specific serine/threonine protein kinase (EC 2.7.11.1): ATP + non-structural protein 2 = ADP + phosphorylated non-structural protein 2
   note: natural substrates
   ids: BRENDA BS436353
- non-specific serine/threonine protein kinase (EC 2.7.11.1): ATP + OTUB1 protein = ADP + phosphorylated OTUB1 protein
   note: natural substrates
   ids: BRENDA BS436354
- non-specific serine/threonine protein kinase (EC 2.7.11.1): ATP + OTUD5 protein = ADP + phosphorylated OTUD5 protein
   note: natural substrates
   ids: BRENDA BS436355
- non-specific serine/threonine protein kinase (EC 2.7.11.1): ATP + PACSIN protein = ADP + phosphorylated PACSIN protein
   note: natural substrates
   ids: BRENDA BS436356
- non-specific serine/threonine protein kinase (EC 2.7.11.1): ATP + PAF-C protein = ADP + phosphorylated PAF-C protein
   note: natural substrates
   ids: BRENDA BS436357
- non-specific serine/threonine protein kinase (EC 2.7.11.1): ATP + Pah1 phosphatidate phosphatase = ADP + phosphorylated Pah1 phosphatidate phosphatase
   note: natural substrates, generic
   ids: BRENDA BS436358
- cyclin-dependent kinase (EC 2.7.11.22): ATP + Pho4 protein = ADP + phosphorylated Pho4 protein
   note: natural substrates
   ids: BRENDA BS436359
- cAMP-dependent protein kinase (EC 2.7.11.11): ATP + phosphofructokinase 2 = ADP + phosphorylated phosphofructokinase 2
   note: natural substrates
   ids: BRENDA BS436360
- cyclin-dependent kinase (EC 2.7.11.22): ATP + polymerase II C-terminal domain = ADP + phosphorylated polymerase II C-terminal domain
   note: natural substrates, generic
   ids: BRENDA BS436361
- non-specific serine/threonine protein kinase (EC 2.7.11.1); cAMP-dependent protein kinase (EC 2.7.11.11); cGMP-dependent protein kinase (EC 2.7.11.12); protein kinase C (EC 2.7.11.13); Ca2+/calmodulin-dependent protein kinase (EC 2.7.11.17); cyclin-dependent kinase (EC 2.7.11.22): ATP + a protein = ADP + phosphorylated protein
   note: natural substrates
   ids: BRENDA BS436307
- protein kinase C (EC 2.7.11.13): ATP + protein kinase CK2beta = ADP + phosphorylated protein kinase CK2beta
   note: natural substrates
   ids: BRENDA BS436364
- cGMP-dependent protein kinase (EC 2.7.11.12): ATP + Rab11 protein = ADP + phosphorylated Rab11 protein
   note: natural substrates
   ids: BRENDA BS436365
- non-specific serine/threonine protein kinase (EC 2.7.11.1): ATP + Rab8a protein = ADP + phosphorylated Rab8a protein
   note: natural substrates, generic
   ids: BRENDA BS436366
- protein kinase C (EC 2.7.11.13): ATP + Rad53 protein = ADP + phosphorylated Rad53 protein
   note: natural substrates
   ids: BRENDA BS436367
- cyclin-dependent kinase (EC 2.7.11.22): ATP + Rga2 protein = ADP + phosphorylated Rga2 protein
   note: natural substrates
   ids: BRENDA BS436369
- cyclin-dependent kinase (EC 2.7.11.22): ATP + Rim 15 protein = ADP + phosphorylated Rim15 protein
   note: natural substrates
   ids: BRENDA BS436371
- cyclin-dependent kinase (EC 2.7.11.22): ATP + Rvs167 protein = ADP + phosphorylated Rvs167 protein
   note: natural substrates
   ids: BRENDA BS436372
- non-specific serine/threonine protein kinase (EC 2.7.11.1): ATP + Sec2p protein = ADP + phosphorylated Sec2p protein
   note: natural substrates
   ids: BRENDA BS436374
- cyclin-dependent kinase (EC 2.7.11.22): ATP + Sic1 protein = ADP + phosphorylated Sic1 protein
   note: natural substrates
   ids: BRENDA BS436375
- cAMP-dependent protein kinase (EC 2.7.11.11): ATP + SP20 protein = ADP + phosphorylated SP20 protein
   note: natural substrates
   ids: BRENDA BS436377
- non-specific serine/threonine protein kinase (EC 2.7.11.1): ATP + Tea1 protein = ADP + phosphorylated Tea1 protein
   note: natural substrates
   ids: BRENDA BS436380
- cGMP-dependent protein kinase (EC 2.7.11.12): ATP + TRAP protein = ADP + phosphorylated TRAP protein
   note: natural substrates
   ids: BRENDA BS436383
- non-specific serine/threonine protein kinase (EC 2.7.11.1): ATP + TRPM4 protein = ADP + phosphorylated TRPM4 protein
   note: natural substrates
   ids: BRENDA BS436384
- cAMP-dependent protein kinase (EC 2.7.11.11); cGMP-dependent protein kinase (EC 2.7.11.12): ATP + VASP protein = ADP + phosphorylated VASP protein
   note: natural substrates
   ids: BRENDA BS436389
- cyclin-dependent kinase (EC 2.7.11.22): ATP + Whi5 G1 protein = ADP + phosphorylated Whi5 G1 protein
   note: natural substrates
   ids: BRENDA BS436390
- protein kinase C (EC 2.7.11.13): ATP + Xras2 protein = ADP + phosphorylated Xrs2 protein
   note: natural substrates
   ids: BRENDA BS436391
- non-specific serine/threonine protein kinase (EC 2.7.11.1): ATP + PprA protein = ADP + PprA phosphoprotein
   note: natural substrates, generic
   ids: BRENDA BS436362
- [3-methyl-2-oxobutanoate dehydrogenase (acetyl-transferring)] kinase (EC 2.7.11.4): ATP + [branched-chain a-keto acid dehydrogenase (acetyl-transferring)] = ADP + [branched-chain a-keto acid dehydrogenase (acetyl-transferring)] phosphate
   note: natural substrates
   ids: BRENDA BS436395
- [3-methyl-2-oxobutanoate dehydrogenase (acetyl-transferring)] kinase (EC 2.7.11.4): ATP + [branched-chain keto-acid dehydrogenase (acetyl-transferring)] = ADP + [branched-chain keto-acid dehydrogenase (acetyl-transferring)] phosphate
   note: natural substrates
   ids: BRENDA BS436396
- elongation factor 2 kinase (EC 2.7.11.20): ATP + [eukaryotic translation initiation factor 2] = ADP + [eukaryotic translation initiation factor 2]phosphate
   note: natural substrates
   ids: BRENDA BS436398
- myosin-heavy-chain kinase (EC 2.7.11.7): ATP + [myosin II heavy-chain] = ADP + [myosin II heavy-chain] phosphate
   note: natural substrates
   ids: BRENDA BS436400
- [pyruvate dehydrogenase (acetyl-transferring)] kinase (EC 2.7.11.2): ATP + [pyruvate dehydrogenase A1 (acetyl-transferring)] = ADP + [pyruvate dehydrogenase A1 (acetyl-transferring)] phosphate
   note: natural substrates
   ids: BRENDA BS436407
- mitogen-activated protein kinase (EC 2.7.11.24): N6-benzyl-ATPgammaS + myelin basic protein = ADP + benzylthiophosphorylated myelin basic protein
   note: natural substrates
   ids: BRENDA BS438407
- tau-protein kinase (EC 2.7.11.26): ATP + [amyloid precursor protein] = ADP + O-phospho-[amyloid precursor protein]
   note: natural substrates
   ids: BRENDA BS438257
- Ca2+/calmodulin-dependent protein kinase (EC 2.7.11.17): ATP + synapsin-1 = ADP + phopshorylated synapsin-1
   note: natural substrates
   ids: BRENDA BS438251
- tau-protein kinase (EC 2.7.11.26): ATP + tubulin = ADP + phospho-tubulin
   note: natural substrates
   ids: BRENDA BS438253
- [RNA-polymerase]-subunit kinase (EC 2.7.11.23): ATP + [DNA-directed RNA polymerase II] = ADP + phospho-[DNA-directed RNA polymerase II]
   note: natural substrates, generic
   ids: BRENDA BS438258
- polo kinase (EC 2.7.11.21): ATP + 53BP1 = ADP + phosphorylated 53BP1
   note: natural substrates
   ids: BRENDA BS438196
- mitogen-activated protein kinase (EC 2.7.11.24): ATP + Arabidopsis thaliana protein AT1G7815 = ADP + phosphorylated Arabidopsis thaliana proteins AT1G78150
   note: natural substrates
   ids: BRENDA BS438203
- mitogen-activated protein kinase (EC 2.7.11.24): ATP + Arabidopsis thaliana protein AT2G26530 = ADP + phosphorylated Arabidopsis thaliana proteins AT2G26530
   note: natural substrates
   ids: BRENDA BS438204
- mitogen-activated protein kinase (EC 2.7.11.24): ATP + Arabidopsis thaliana protein AT3G11330 = ADP + phosphorylated Arabidopsis thaliana proteins AT3G11330
   note: natural substrates
   ids: BRENDA BS438205
- mitogen-activated protein kinase (EC 2.7.11.24): ATP + Arabidopsis thaliana protein AT4G38710 = ADP + phosphorylated Arabidopsis thaliana proteins AT4G38710
   note: natural substrates
   ids: BRENDA BS438206
- mitogen-activated protein kinase kinase kinase (EC 2.7.11.25): ATP + Atf1 = ADP + phosphorylated Atf1
   note: natural substrates
   ids: BRENDA BS438207
- mitogen-activated protein kinase kinase kinase (EC 2.7.11.25): ATP + BcSak1 = ADP + phosphorylated BcSak1
   note: natural substrates
   ids: BRENDA BS438208
- mitogen-activated protein kinase (EC 2.7.11.24): ATP + BES1 = ADP + phosphorylated BES1
   note: natural substrates
   ids: BRENDA BS438209
- polo kinase (EC 2.7.11.21): ATP + CENP-Q = ADP + phosphorylated CENP-Q
   note: natural substrates
   ids: BRENDA BS438211
- polo kinase (EC 2.7.11.21): ATP + CLASP = ADP + phosphorylated CLASP
   note: natural substrates
   ids: BRENDA BS438212
- mitogen-activated protein kinase (EC 2.7.11.24): ATP + EB1c = ADP + phosphorylated EB1c
   note: natural substrates
   ids: BRENDA BS438216
- mitogen-activated protein kinase (EC 2.7.11.24): ATP + Elk-1 = ADP + phosphorylated Elk-1
   note: natural substrates
   ids: BRENDA BS438217
- mitogen-activated protein kinase kinase kinase (EC 2.7.11.25): ATP + ERK1/2 = ADP + phosphorylated ERK1/2
   note: natural substrates
   ids: BRENDA BS438218
- mitogen-activated protein kinase (EC 2.7.11.24): ATP + GLH-1 = ADP + phosphorylated GLH-1
   note: natural substrates
   ids: BRENDA BS438225
- [RNA-polymerase]-subunit kinase (EC 2.7.11.23): ATP + HIV Tat = ADP + phosphorylated HIV-Tat
   note: natural substrates
   ids: BRENDA BS438227
- mitogen-activated protein kinase (EC 2.7.11.24): ATP + MAPKAPK2 = ADP + phosphorylated MAPKAPK2
   note: natural substrates
   ids: BRENDA BS438231
- [hydroxymethylglutaryl-CoA reductase (NADPH)] kinase (EC 2.7.11.31): ATP + Mig1 protein = ADP + phosphorylated Mig1 protein
   note: natural substrates
   ids: BRENDA BS438232
- [hydroxymethylglutaryl-CoA reductase (NADPH)] kinase (EC 2.7.11.31): ATP + Mig2 protein = ADP + phosphorylated Mig2 protein
   note: natural substrates
   ids: BRENDA BS438233
- polo kinase (EC 2.7.11.21): ATP + mitotic centromere-associated kinesin = ADP + phosphorylated mitotic centromere-associated kinesin
   note: natural substrates
   ids: BRENDA BS438234
- mitogen-activated protein kinase kinase kinase (EC 2.7.11.25): ATP + MKK2 = ADP + phosphorylated MKK2
   note: natural substrates
   ids: BRENDA BS438235
- polo kinase (EC 2.7.11.21): ATP + Mus81-Mms4 resolvase = ADP + phosphorylated Mus81-Mms4 resolvase
   note: natural substrates
   ids: BRENDA BS438236
- mitogen-activated protein kinase (EC 2.7.11.24): ATP + Net = ADP + phosphorylated Net
   note: natural substrates
   ids: BRENDA BS438238
- polo kinase (EC 2.7.11.21): ATP + PBIP1 = ADP + phosphorylated PBIP1
   note: natural substrates
   ids: BRENDA BS438242
- polo kinase (EC 2.7.11.21): ATP + SCFFbw7 ubiquitin ligase = ADP + phosphorylated SCFFbw7 ubiquitin ligase
   note: natural substrates
   ids: BRENDA BS438247
- mitogen-activated protein kinase kinase kinase (EC 2.7.11.25): ATP + Sty1 = ADP + phosphorylated Sty1
   note: natural substrates
   ids: BRENDA BS438250
- mitogen-activated protein kinase kinase kinase (EC 2.7.11.25): ATP + tristetraprolin = ADP + phosphorylated tristetraprolin
   note: natural substrates
   ids: BRENDA BS438252
- [hydroxymethylglutaryl-CoA reductase (NADPH)] kinase (EC 2.7.11.31): ATP + ubiquitin ligase Nedd4-2 = ADP + phosphorylated ubiquitin ligase Nedd4-2
   note: natural substrates
   ids: BRENDA BS438254
- mitogen-activated protein kinase (EC 2.7.11.24): ATPgammaS + myelin basic protein = ADP + thiophosphorylated myelin basic protein
   note: natural substrates
   ids: BRENDA BS438260
- non-specific serine/threonine protein kinase (EC 2.7.11.1): ATP + AKAP450 = ADP + phospho-AKAP450
   note: natural substrates
   ids: BRENDA BS440158
- non-specific serine/threonine protein kinase (EC 2.7.11.1): ATP + CDC25A = ADP + phospho-CDC25A
   note: natural substrates
   ids: BRENDA BS440160
- non-specific serine/threonine protein kinase (EC 2.7.11.1): ATP + DNA-recombinase RecA = ADP + phospho-DNA-recombinase RecA
   note: natural substrates, generic
   ids: BRENDA BS440162
- mitogen-activated protein kinase kinase kinase (EC 2.7.11.25): ATP + IKKalpha = ADP + phospho-IKKalpha
   note: natural substrates
   ids: BRENDA BS440163
- non-specific serine/threonine protein kinase (EC 2.7.11.1): ATP + light-harvesting complex II = ADP + phospho-light-harvesting complex II
   note: natural substrates
   ids: BRENDA BS440164
- mitogen-activated protein kinase kinase kinase (EC 2.7.11.25): ATP + MEK2 = ADP + phospho-MEK2
   note: natural substrates
   ids: BRENDA BS440165
- non-specific serine/threonine protein kinase (EC 2.7.11.1): ATP + OTUB1 = ADP + phospho-OTUB1
   note: natural substrates
   ids: BRENDA BS440169
- non-specific serine/threonine protein kinase (EC 2.7.11.1): ATP + PACSIN 1 protein = ADP + phospho-PACSIN 1 protein
   note: natural substrates
   ids: BRENDA BS440170
- non-specific serine/threonine protein kinase (EC 2.7.11.1): ATP + PAF-C = ADP + phospho-PAF-C
   note: natural substrates
   ids: BRENDA BS440171
- non-specific serine/threonine protein kinase (EC 2.7.11.1): ATP + Pah1 = ADP + phospho-Pah1
   note: natural substrates
   ids: BRENDA BS440172
- non-specific serine/threonine protein kinase (EC 2.7.11.1): ATP + protein kinase C = ADP + phospho-protein kinase C
   note: natural substrates
   ids: BRENDA BS440173
- non-specific serine/threonine protein kinase (EC 2.7.11.1): ATP + Sec2p = ADP + phospho-Sec2p
   note: natural substrates
   ids: BRENDA BS440174
- non-specific serine/threonine protein kinase (EC 2.7.11.1): ATP + SREBP-1c = ADP + phospho-SREBP-1c
   note: natural substrates
   ids: BRENDA BS440175
- non-specific serine/threonine protein kinase (EC 2.7.11.1): ATP + Tea1 = ADP + phospho-Tea1
   note: natural substrates
   ids: BRENDA BS440176
- non-specific serine/threonine protein kinase (EC 2.7.11.1): ATP + TRPM4 = ADP + phospho-TRPM4
   note: natural substrates
   ids: BRENDA BS440177
- non-specific serine/threonine protein kinase (EC 2.7.11.1); Ca2+/calmodulin-dependent protein kinase (EC 2.7.11.17); myosin-light-chain kinase (EC 2.7.11.18); myosin-heavy-chain kinase (EC 2.7.11.7): ATP + [myosin light chain] = ADP + [myosin light chain] phosphate
   note: natural substrates, generic
   ids: BRENDA BR47730
- mitogen-activated protein kinase (EC 2.7.11.24): ATP + nodulation outer protein L = ADP + a phosphorylated nodulation outer protein L
   note: natural substrates, generic
   ids: BRENDA BS458558
- cGMP-dependent protein kinase (EC 2.7.11.12): ATP + GSK-3beta protein = ADP + GSK-3beta phosphoprotein
   note: natural substrates
   ids: BRENDA BS458534
- non-specific serine/threonine protein kinase (EC 2.7.11.1): ATP + L-seryl-[Eukaryotic initiation factor 2] = ADP + H+ + O-phospho-L-seryl-[Eukaryotic initiation factor 2]
   note: natural substrates
   ids: BRENDA BS458549
- Ca2+/calmodulin-dependent protein kinase (EC 2.7.11.17): ATP + L-seryl-[protein] = ADP + O-phospho-L-seryl-[protein]
   note: natural substrates
   ids: BRENDA BS458550
- [RNA-polymerase]-subunit kinase (EC 2.7.11.23): ATP + [RNA polymerase II carboxyl terminal domain] = ADP + phospho-[RNA polymerase II carboxyl terminal domain]
   note: natural substrates, generic
   ids: BRENDA BS458581
- [RNA-polymerase]-subunit kinase (EC 2.7.11.23): ATP + [RNA polymerase II] = ADP + phospho-[RNA polymerase II]
   note: natural substrates
   ids: BRENDA BS458582
- cAMP-dependent protein kinase (EC 2.7.11.11): ATP + apical membrane antigen 1 = ADP + phosphorylated apical membrane antigen 1
   note: natural substrates
   ids: BRENDA BS458516
- protein kinase C (EC 2.7.11.13): ATP + [casein kinase 1 delta] = ADP + phosphorylated casein kinase 1 delta
   note: natural substrates
   ids: BRENDA BS458576
- tau-protein kinase (EC 2.7.11.26): ATP + CCDC92 = ADP + phosphorylated CCDC92
   note: natural substrates
   ids: BRENDA BS458518
- cyclin-dependent kinase (EC 2.7.11.22): ATP + CDK9 = ADP + phosphorylated CDK9
   note: natural substrates
   ids: BRENDA BS458519
- tau-protein kinase (EC 2.7.11.26): ATP + CEP164 = ADP + phosphorylated CEP164
   note: natural substrates
   ids: BRENDA BS458520
- tau-protein kinase (EC 2.7.11.26): ATP + CEP83 = ADP + phosphorylated CEP83
   note: natural substrates
   ids: BRENDA BS458521
- tau-protein kinase (EC 2.7.11.26): ATP + CEP89 = ADP + phosphorylated CEP89
   note: natural substrates
   ids: BRENDA BS458522
- Ca2+/calmodulin-dependent protein kinase (EC 2.7.11.17): ATP + connexin36 protein = ADP + phosphorylated connexin36 protein
   note: natural substrates
   ids: BRENDA BS458523
- tau-protein kinase (EC 2.7.11.26): ATP + DVL3 = ADP + phosphorylated DVL3
   note: natural substrates
   ids: BRENDA BS458526
- non-specific serine/threonine protein kinase (EC 2.7.11.1): ATP + FHA-domain containing protein GarA = ADP + phosphorylated FHA-domain containing protein GarA
   note: natural substrates
   ids: BRENDA BS458527
- mitogen-activated protein kinase kinase kinase (EC 2.7.11.25): ATP + GLI1 = ADP + phosphorylated GLI1
   note: natural substrates
   ids: BRENDA BS458529
- non-specific serine/threonine protein kinase (EC 2.7.11.1): ATP + glutamine synthetase = ADP + phosphorylated glutamine synthetase
   note: natural substrates
   ids: BRENDA BS458530
- polo kinase (EC 2.7.11.21): ATP + HTP-1 protein = ADP + phosphorylated HTP-1 protein
   note: natural substrates
   ids: BRENDA BS458536
- [hydroxymethylglutaryl-CoA reductase (NADPH)] kinase (EC 2.7.11.31): ATP + JAK1 = ADP + phosphorylated JAK1
   note: natural substrates
   ids: BRENDA BS458537
- mitogen-activated protein kinase kinase kinase (EC 2.7.11.25): ATP + JNK2 = ADP + phosphorylated JNK2
   note: natural substrates
   ids: BRENDA BS458538
- [3-methyl-2-oxobutanoate dehydrogenase (acetyl-transferring)] kinase (EC 2.7.11.4): ATP + mitogen-activated protein kinase kinase = ADP + phosphorylated mitogen-activated protein kinase kinase
   note: natural substrates
   ids: BRENDA BS458553
- mitogen-activated protein kinase kinase kinase (EC 2.7.11.25): ATP + MPK18 = ADP + phosphorylated MPK18
   note: natural substrates
   ids: BRENDA BS458554
- mitogen-activated protein kinase kinase kinase (EC 2.7.11.25): ATP + MPK6 = ADP + phosphorylated MPK6
   note: natural substrates
   ids: BRENDA BS458555
- mitogen-activated protein kinase (EC 2.7.11.24): ATP + MYB32 = ADP + phosphorylated MYB32
   note: natural substrates
   ids: BRENDA BS458557
- non-specific serine/threonine protein kinase (EC 2.7.11.1): ATP + PER2 protein = ADP + phosphorylated PER2 protein
   note: natural substrates
   ids: BRENDA BS458560
- protein kinase C (EC 2.7.11.13): ATP + pyruvate dehydrogenase kinase = ADP + phosphorylated pyruvate dehydrogenase kinase
   note: natural substrates
   ids: BRENDA BS458562
- tau-protein kinase (EC 2.7.11.26): ATP + Rabin8 = ADP + phosphorylated Rabin8
   note: natural substrates
   ids: BRENDA BS458563
- cAMP-dependent protein kinase (EC 2.7.11.11): ATP + Rap1a = ADP + phosphorylated Rap1a
   note: natural substrates
   ids: BRENDA BS458564
- cAMP-dependent protein kinase (EC 2.7.11.11): ATP + Rap1b = ADP + phosphorylated Rap1b
   note: natural substrates
   ids: BRENDA BS458565
- [hydroxymethylglutaryl-CoA reductase (NADPH)] kinase (EC 2.7.11.31): ATP + recombinant human Kv1.5 channel = ADP + phosphorylated recombinant human Kv1.5 channel
   note: natural substrates, generic
   ids: BRENDA BS458566
- mitogen-activated protein kinase (EC 2.7.11.24): ATP + SPRH1 = ADP + phosphorylated SPRH1
   note: natural substrates
   ids: BRENDA BS458568
- cyclin-dependent kinase (EC 2.7.11.22): ATP + STAU2 = ADP + phosphorylated STAU2
   note: natural substrates
   ids: BRENDA BS458569
- polo kinase (EC 2.7.11.21): ATP + SYP-4 protein = ADP + phosphorylated SYP-4 protein
   note: natural substrates
   ids: BRENDA BS458570
- tau-protein kinase (EC 2.7.11.26): ATP + TDP-43 = ADP + phosphorylated TDP-43
   note: natural substrates
   ids: BRENDA BS458572
- non-specific serine/threonine protein kinase (EC 2.7.11.1): ATP + topoisomerase II = ADP + phosphorylated topoisomerase II
   note: natural substrates
   ids: BRENDA BS458573
- mitogen-activated protein kinase (EC 2.7.11.24): ATP + WRKY1 = ADP + phosphorylated WRKY1
   note: natural substrates
   ids: BRENDA BS458574
- G-protein-coupled receptor kinase (EC 2.7.11.16): ATP + [alpha-synuclein] = ADP + [alpha-synuclein]phosphate
   note: natural substrates
   ids: BRENDA BS458575
- elongation factor 2 kinase (EC 2.7.11.20): ATP + [eukaryotic elongation factor 2] = ADP + [eukaryotic elongation factor 2] phosphate
   note: natural substrates
   ids: BRENDA BS458577
- IkappaB kinase (EC 2.7.11.10): ATP + [MYPT1] = ADP + [MYPT1 phosphoprotein]
   note: natural substrates
   ids: BRENDA BS458579
- myosin-light-chain kinase (EC 2.7.11.18): ATP + [ventricular isoform of myosin regulatory light chain MLC2v] = ADP + [ventricular isoform of myosin regulatory light chain MLC2v] phosphate
   note: natural substrates, generic
   ids: BRENDA BS458584
- Ca2+/calmodulin-dependent protein kinase (EC 2.7.11.17): ATP + human cardiac sodium channel NaV1.5 = ADP + phosphorylated human cardiac sodium channel NaV1.5
   note: natural substrates, generic, protein
   ids: BRENDA BS421876
- NEK6-subfamily protein kinase (EC 2.7.11.34): ATP + [EML4]-(L-serine/L-threonine) = ADP + [EML4]-(L-serine/L-threonine) phosphate
   note: natural substrates
   ids: BRENDA BS461537
- NEK6-subfamily protein kinase (EC 2.7.11.34): ATP + [Kif14]-(L-serine/L-threonine) = ADP + [Kif14]-(L-serine/L-threonine) phosphate
   note: natural substrates
   ids: BRENDA BS461540
- NEK6-subfamily protein kinase (EC 2.7.11.34): ATP + [Mklp2]-(L-serine/L-threonine) = ADP + [Mklp2]-(L-serine/L-threonine) phosphate
   note: natural substrates
   ids: BRENDA BS461541
- beta-adrenergic-receptor kinase (EC 2.7.11.15): ATP + [beta-adrenergic receptor] = ADP + phospho-[beta-adrenergic receptor]
   note: natural substrates, protein
   ids: BRENDA BR48058
- IkappaB kinase (EC 2.7.11.10): ATP + [IkB protein] = ADP + [IkB phosphoprotein]
   note: natural substrates
   ids: BRENDA BR48590
- cyclin-dependent kinase (EC 2.7.11.22): ATP + dopamine = ADP + phosphorylated dopamine
   note: natural substrates, protein
   ids: BRENDA BS380488
- [pyruvate, phosphate dikinase] kinase (EC 2.7.11.32): ADP + [pyruvate, phosphate dikinase] = AMP + [pyruvate, phosphate dikinase] phosphate
   note: natural substrates
   ids: BRENDA BR50315
- [pyruvate, water dikinase] kinase (EC 2.7.11.33): ADP + [pyruvate, water dikinase] = AMP + [pyruvate, water dikinase] phosphate
   note: natural substrates
   ids: BRENDA BR50316